Photocrosslinking approaches to interactome mapping
Photocrosslinking approaches to interactome mapping. Nam D. Pham, et al. Curr Opin Chem Biol. ;17(1):90-101. PMC3594551, F2

(a) 9AAzNeuAc is a photocrosslinking analog of sialic acid. The aryl azide crosslinker is shown in red. Cells are cultured with 9AAzNeuAc, which enters cells and is activated to CMP-9AAzNeuAc by endogenous enzymes. CMP-9AAzNeuAc is transported into the secretory pathway where endogenous sialyltransferases transfer 9AAzNeuAc onto glycoproteins. Although there is currently no direct evidence, it is likely that 9AAzNeuAc is also transferred onto glycolipids. (b) SiaDAz is another photocrosslinking analog of sialic acid. The alkyl diazirine crosslinker is shown in red. Cells cultured with a cell-permeable precursor to SiaDAz, Ac4ManNDAz, use endogenous enzymes to metabolize this compound to CMP-SiaDAz. CMP-SiaDAz is transported into the secretory pathway where endogenous sialyltransferases transfer SiaDAz to glycoproteins and glycolipids. (c) GlcNDAz is a photocrosslinking analog of GlcNAc, containing an alkyl diazirine photocrosslinker (red). Cells are cultured with a cell-permeable analog of GlcNDAz-1-P, which is converted to UDP-GlcNDAz by intracellular enzymes. The endogenous O-GlcNAc transferase (OGT) transfers GlcNDAz to serines and threonines of nucleocytoplasmic proteins. More detail given in .
